MNXR193969: acyl-Kdo2-lipid IVA acyltransferase

Reaction: alpha-Kdo-(2->4)-alpha-Kdo-(2->6)-(palmitoyl)2-lipid IVA (Brucella) (MNXM1132958) + O-(S-hexadecanoylpantetheine-4'-phosphoryl)-L-serine residue (MNXM728537) = alpha-Kdo-(2->4)-alpha-Kdo-(2->6)-lipid A (Brucella) (MNXM1132959) + a soluble [acyl-carrier protein] (MNXM740695)
Mass and charge balanced.
Compounds:
- alpha-Kdo-(2->4)-alpha-Kdo-(2->6)-(palmitoyl)2-lipid IVA (Brucella) (MNXM1132958; metacycM:CPD2B4Q-20), C116H210N4O37P2, charge -6, SMILES CCCCCCCCCCCCCCCC(=O)O[C@H](CCCCCCCCCCCCC)CC(=O)N[C@@H]1[C@@H](NC(=O)C[C@@H](CCCCCCCCC)OC(=O)CCCCCCCCCCCCCCC)[C@H](OC[C@H]2O[C@H](OP(=O)([O-])[O-])[C@H](NC(=O)C[C@H](O)CCCCCCCCC)[C@@H](NC(=O)C[C@H](O)CCCCCCCCCCCCC)[C@@H]2O)O[C@H](CO[C@]2(C(=O)[O-])C[C@@H](O[C@]3(C(=O)[O-])C[C@@H](O)[C@@H](O)[C@@H]([C@H](O)CO)O3)[C@@H](O)[C@@H]([C@H](O)CO)O2)[C@H]1OP(=O)([O-])[O-]
- O-(S-hexadecanoylpantetheine-4'-phosphoryl)-L-serine residue (MNXM728537; chebi:78483), C30H55N3O9PS*2, charge -1, SMILES [*]N[C@@H](COP(=O)([O-])OCC(C)(C)[C@@H](O)C(=O)NCCC(=O)NCCSC(=O)CCCCCCCCCCCCCCC)C([*])=O
- alpha-Kdo-(2->4)-alpha-Kdo-(2->6)-lipid A (Brucella) (MNXM1132959; metacycM:CPD2B4Q-21), C132H240N4O38P2, charge -6, SMILES CCCCCCCCCCCCCCCC(=O)O[C@H](CCCCCCCCCCCCC)CC(=O)N[C@@H]1[C@@H](NC(=O)C[C@@H](CCCCCCCCC)OC(=O)CCCCCCCCCCCCCCC)[C@H](OC[C@H]2O[C@H](OP(=O)([O-])[O-])[C@H](NC(=O)C[C@@H](CCCCCCCCC)OC(=O)CCCCCCCCCCCCCCC)[C@@H](NC(=O)C[C@H](O)CCCCCCCCCCCCC)[C@@H]2O)O[C@H](CO[C@]2(C(=O)[O-])C[C@@H](O[C@]3(C(=O)[O-])C[C@@H](O)[C@@H](O)[C@@H]([C@H](O)CO)O3)[C@@H](O)[C@@H]([C@H](O)CO)O2)[C@H]1OP(=O)([O-])[O-]
- a soluble [acyl-carrier protein] (MNXM740695; metacycM:ACP), C14H25N3O8PS*2, charge -1, SMILES [*]N[C@@H](COP(=O)([O-])OCC(C)(C)[C@@H](O)C(=O)NCCC(=O)NCCS)C([*])=O
EC numbers: 2.3.1.243 (acyl-Kdo2-lipid IVA acyltransferase)

The same reaction in each source database:
- MetaCyc RXN2B4Q-58: a palmitoyl-[acp] + alpha-Kdo-(2->4)-alpha-Kdo-(2->6)-(palmitoyl)2-lipid IVA (Brucella) => alpha-Kdo-(2->4)-alpha-Kdo-(2->6)-lipid A (Brucella) + a soluble [acyl-carrier protein]
